Synthesis and degradation of ketone bodies

Organism: Saccharomyces cerevisiae S288C
Source: YMDB

Reactions of these enzymes among the pathway's metabolites:
1. Acetyl-CoA <=> Coenzyme A + acetoacetyl-CoA; enzyme: Acetyl-CoA acetyltransferase (ERG10)
2. Acetyl-CoA + acetoacetyl-CoA + water => 3-Hydroxy-3-methylglutaryl-CoA + Coenzyme A; enzyme: Hydroxymethylglutaryl-CoA synthase (ERG13)
3. 3-Hydroxy-3-methylglutaryl-CoA + hydron + Coenzyme A <=> Acetyl-CoA + water + acetoacetyl-CoA; enzyme: Hydroxymethylglutaryl-CoA synthase (ERG13)

Proteins:
Acetyl-CoA acetyltransferase (ERG10, YPL028W, P41338); Hydroxymethylglutaryl-CoA synthase (ERG13, YML126C, P54839)

Metabolites:
Acetyl-CoA; acetoacetyl-CoA; 3-Hydroxy-3-methylglutaryl-CoA; (S)-3-hydroxy-3-methylglutaryl-CoA